[ribosomal protein uS12] (aspartate(89)-C(3))-methylthiotransferase
Rhea reaction RHEA:37083

Enzyme classification: EC 2.8.4.4, [ribosomal protein uS12] (aspartate(89)-C(3))-methylthiotransferase
Equation: L-aspartate(89)-[ribosomal protein uS12]-hydrogen + (sulfur carrier)-SH + S-adenosyl-L-methionine = L-aspartate(89)-[ribosomal protein uS12]-methanesulfate + (sulfur carrier)-H + S-adenosyl-L-homocysteine + H(+)
Left side:
- L-aspartate(89)-[ribosomal protein uS12]-hydrogen: GENERIC:10461; reactive part L-aspartate residue (CHEBI:29961, position 89); reactive part H group (CHEBI:64428)
- (sulfur carrier)-SH: GENERIC:14737; reactive part thiol group (CHEBI:29917)
- S-adenosyl-L-methionine [S-adenosyl-L-methionine zwitterion]: CHEBI:59789; formula C15H23N6O5S, charge 1; SMILES C[S+](CC[C@H]([NH3+])C(=O)[O-])C[C@H]1O[C@@H](n2cnc3c(N)ncnc32)[C@H](O)[C@@H]1O
Right side:
- L-aspartate(89)-[ribosomal protein uS12]-methanesulfate: GENERIC:10456; reactive part L-aspartate residue (CHEBI:29961, position 89); reactive part methylsulfanyl group (CHEBI:48563)
- (sulfur carrier)-H: GENERIC:14739; reactive part H group (CHEBI:64428)
- S-adenosyl-L-homocysteine [S-adenosyl-L-homocysteine zwitterion]: CHEBI:57856; formula C14H20N6O5S, charge 0; SMILES Nc1ncnc2c1ncn2[C@@H]1O[C@H](CSCC[C@H]([NH3+])C(=O)[O-])[C@@H](O)[C@H]1O
- H(+) [hydron]: CHEBI:15378; formula H, charge 1; SMILES [H+]
Reaction SMILES (left to right): *N[C@@H](CC(=O)[O-])C(*)=O.*[H].*S[H].C[S+](CC[C@H]([NH3+])C(=O)[O-])C[C@H]1O[C@@H](N2C=NC3=C2N=CN=C3N)[C@H](O)[C@@H]1O>>*N[C@@H](CC(=O)[O-])C(*)=O.*SC.*[H].NC1=NC=NC2=C1N=CN2[C@@H]1O[C@H](CSCC[C@H]([NH3+])C(=O)[O-])[C@@H](O)[C@H]1O.[H+]
Status: approved, chemically balanced.
Cross-references: KEGG R10653
Comment: RHEA:37083 part of RHEA:37087

Literature: PMID:21169565, PMID:20007320, PMID:23991893, PMID:23542644, PMID:18252828, PMID:19736993
